Presence of TMPRSS2-ERG is associated with alterations of the metabolic profile in human prostate cancer
Presence of TMPRSS2-ERG is associated with alterations of the metabolic profile in human prostate cancer. Ailin Falkmo Hansen, et al. Oncotarget. 2016 Jul 5;7(27):42071-42085. PMC5173117, F3

Schematic representation of pathways and gene expression levels of associated key enzymes altered due to presence of the fusion gene (A) the polyamine pathway, gene/protein names: ODC1: ornithine decarboxylase 1, SRM: spermidine synthase, SMS: spermine synthase, SAT1: spermidine/spermine N1-acetyltransferase 1 (blue = down-regulation, red = up-regulation) and (B) TCA cycle, fatty acid synthesis and pentose phosphate pathway. ACO1/2: aconitase 1/2, ACACA: acetyl-CoA carboxylase alpha, FASN: fatty acid synthase, HK: hexokinase, PKM2: pyruvate kinase, PGLS: 6-phosphogluconolactonase, RBKS: ribokinase, and TKT: transketolase (blue = down-regulation, red = up-regulation).

Possible Homo sapiens genes, matched automatically to the figure's text: ODC1, SRM, SAT1, SMS
